dZTP + DNA(n) = DNA(n)-Z + diphosphate
Rhea reaction RHEA:67728

Left side:
- dZTP [2-amino-2'-deoxyadenosine 5'-triphosphate(4−)]: CHEBI:172931; formula C10H13N6O12P3, charge -4; SMILES Nc1nc(N)c2ncn([C@H]3C[C@H](O)[C@@H](COP(=O)([O-])OP(=O)([O-])OP(=O)([O-])[O-])O3)c2n1
- DNA(n): POLYMER:17339; formula H2O(C5H7O5PR)n, charge (0)(-1)n; polymer of CHEBI:173112
Right side:
- DNA(n)-Z: POLYMER:17341; formula C10H14N6O6P(C5H7O5PR)n, charge (-1)(-1)n; polymer of CHEBI:172959
- diphosphate [diphosphate(3−)]: CHEBI:33019; formula HO7P2, charge -3; SMILES O=P([O-])([O-])OP(=O)([O-])O
Status: approved, chemically balanced.
Gene Ontology function: GO:0034061 DNA polymerase activity
Specific form of: DNA(n) + a 2'-deoxyribonucleoside 5'-triphosphate = DNA(n+1) + diphosphate (RHEA:22508)

Enzymes curated in Swiss-Prot (3 proteins, 3 organisms):
- Acinetobacter phage SH-Ab 15497: dpoZ, DNA polymerase DpoZ (A0A2H5BHJ5; experimental; PMID:33926956)
- Vibrio phage phiVC8: dpoZ, DNA polymerase DpoZ (G3FFN8; experimental; PMID:33926956)
- Salmonella phage PMBT28: dpoZ, DNA polymerase DpoZ (A0A2L0V166; by similarity)

Literature: PMID:33926956
